Carbon fixation in photosynthetic organisms and Pentose phosphate pathway in Kluyveromyces lactis NRRL Y-1140
Subsystem of OptFlux repository model iOD907, a genome-scale metabolic model of Kluyveromyces lactis NRRL Y-1140. It holds 2 reactions and 2 genes.

- C00118_D-Glyceraldehyde 3-phosphate_C3H7O6P + C05382_Sedoheptulose 7-phosphate_C7H15O10P <-> C00117_D-Ribose 5-phosphate_C5H11O8P + C00231_D-Xylulose 5-phosphate_C5H11O8P in the cytoplasmic. R01641 C3 (Sedoheptulose7-phosphate+D-Glyceraldehyde3-phosphate<=>D-Ribose5-phosphate+D-Xylulose5-phosphate) (EC 2.2.1.1), encoded by TKL1_KLLA0B09152g.
- C00117_D-Ribose 5-phosphate_C5H11O8P <-> C00199_D-Ribulose 5-phosphate_C5H11O8P in the cytoplasmic. R01056 C3 (D-Ribose5-phosphate<=>D-Ribulose5-phosphate) (EC 5.3.1.6), encoded by RKI1_KLLA0C13541g.